Pathway figure: Hypothetical biosynthetic pathway for A2E in mice and humans lacking the RmP transporter
Paper: Biosynthesis of a major lipofuscin fluorophore in mice and humans with ABCR-mediated retinal and macular degeneration. Nathan L. Mata, et al. Proc Natl Acad Sci U S A. 2000 Jun 20;97(13):7154-7159. PMC16515, Figure 5

Caption: Hypothetical biosynthetic pathway for A2E in mice and humans lacking the RmP transporter. This model is based on the proposed scheme for A2E biogenesis by Parish et al. (). In outer segments after a photobleach, phosphatidylethanolamine and all-trans-RAL are transiently in equilibrium with APE (reaction 1). After a (, ) sigmatropic rearrangement, the resulting secondary amine may condense with another molecule of all-trans-RAL. Subsequent (, ) sigmatropic rearrangement of the bis-retinoid product results in the formation of A2PE-H2 (reaction 2), an irreversible step at neutral pH. Oxidation of A2PE-H2 to A2PE (reaction 3) occurs within RPE phagolysosomes and is accompanied by a shift in the visible λmax from 500 to 430 nm. This blue shift is expected, because the two tetraene side chains are oriented meta on the pyridinium ring, hence resonance delocalization occurs at a higher energy in the oxidized form because of loss of aromaticity. Finally, A2E is formed within RPE phagolysosomes on acid hydrolysis of the phosphate ester and release of phosphatidic acid (reaction 4).
